Iodoacetamide
Mesocricetus auratus, Comparative Toxicogenomics Database, MeSH D007460

Interactions in context:
- Iodoacetamide results in decreased activity of and results in increased alkylation of NAT2 protein (PMID 15209520)
